One subsystem of iEcSMS35_1347, a genome-scale metabolic model of Escherichia coli SMS-3-5: 19 reactions and 19 genes.

1. Aspartate kinase, EC 2.7.2.4
   L-Aspartate + ATP <=> 4-Phospho-L-aspartate + ADP  (cytosol)
   Genes: thrA or metL or lysC
   Rhea 23779, 23777; KEGG R00480; MetaNetX MNXR96085

2. Aspartate-semialdehyde dehydrogenase, EC 1.2.1.11
   L-Aspartate 4-semialdehyde + NADP+ + Phosphate <=> 4-Phospho-L-aspartate + H+ + NADPH  (cytosol)
   Genes: asd
   Rhea 24285, 24284; KEGG R02291; MetaNetX MNXR96039

3. L-allo-threonine dehydrogenase, EC 1.1.1.381
   L-Allo-threonine + NADP+ <=> L-2-Amino-3-oxobutanoate + H+ + NADPH  (cytosol)
   Genes: EcSMS35_1626
   Rhea 30057, 30058; KEGG R10851; MetaNetX MNXR96121

4. L-2-amino-3-oxobutanoate decarboxylation (spontaneous), EC 1.1.1.381
   L-2-Amino-3-oxobutanoate + H+ => Aminoacetone + CO2  (cytosol)
   Genes: none (spontaneous)
   Rhea 25654, 25655; KEGG R03758; MetaNetX MNXR95851

5. Aminopropanol dehydrogenase reversible, EC 2.3.1.37, 1.1.1.75
   Aminoacetone + H+ + NADH <=> 1-Aminopropan-2-ol + NAD+  (cytosol)
   Genes: gldA
   Rhea 16520, 16519; KEGG R03759; MetaNetX MNXR95894

6. Homoserine dehydrogenase (NADPH), EC 1.1.1.3
   L-Homoserine + NADP+ <=> L-Aspartate 4-semialdehyde + H+ + NADPH  (cytosol)
   Genes: metL or thrA
   Rhea 15761, 15764; KEGG R01775; MetaNetX MNXR100734

7. Dihydrodipicolinate synthase
   L-Aspartate 4-semialdehyde + Pyruvate => 2,3-Dihydrodipicolinate + 2 H2O + H+  (cytosol)
   Genes: dapA
   Rhea 14846, 14848; MetaNetX MNXR125801

8. Dihydrodipicolinate reductase (NADPH), EC 1.3.1.26
   2,3-Dihydrodipicolinate + H+ + NADPH => NADP+ + 2,3,4,5-Tetrahydrodipicolinate  (cytosol)
   Genes: dapB
   MetaNetX MNXR134418

9. Tetrahydrodipicolinate succinylase, EC 2.3.1.117
   H2O + Succinyl-CoA + 2,3,4,5-Tetrahydrodipicolinate => CoA + N-Succinyl-2-L-amino-6-oxoheptanedioate  (cytosol)
   Genes: dapD
   Rhea 17325, 17327; KEGG R04365; MetaNetX MNXR104806

10. Succinyldiaminopimelate transaminase, EC 2.6.1.17
   2-Oxoglutarate + N-Succinyl-LL-2,6-diaminoheptanedioate <=> L-Glutamate + N-Succinyl-2-L-amino-6-oxoheptanedioate  (cytosol)
   Genes: argD
   Rhea 11960, 11961; KEGG R04475; MetaNetX MNXR104301

11. Homoserine kinase, EC 2.7.1.39
   ATP + L-Homoserine => ADP + H+ + O-Phospho-L-homoserine  (cytosol)
   Genes: thrB
   Rhea 13985, 13987; KEGG R01771; MetaNetX MNXR100737

12. Threonine synthase, EC 4.2.3.1
   H2O + O-Phospho-L-homoserine => Phosphate + L-Threonine  (cytosol)
   Genes: thrC
   Rhea 10842, 10841; KEGG R01466; MetaNetX MNXR104846

13. Threonine aldolase, EC 4.1.2.5, 4.1.2.48
   L-Threonine => Acetaldehyde + Glycine  (cytosol)
   Genes: glyA or ltaE
   Rhea 19625, 19626; KEGG R00751; MetaNetX MNXR104833

14. Phospho-L-threonine phosphatase (periplasmic), EC 3.1.3
   H2O + L-Threonine O-3-phosphate => Phosphate + L-Threonine  (periplasm)
   Genes: aphA
   Rhea 30582, 30580; MetaNetX MNXR103332

15. Succinyl-diaminopimelate desuccinylase, EC 3.5.1.18
   H2O + N-Succinyl-LL-2,6-diaminoheptanedioate => LL-2,6-Diaminoheptanedioate + Succinate  (cytosol)
   Genes: dapE
   Rhea 22611, 22608; KEGG R02734; MetaNetX MNXR104300

16. Diaminopimelate epimerase, EC 5.1.1.7
   LL-2,6-Diaminoheptanedioate <=> Meso-2,6-Diaminoheptanedioate  (cytosol)
   Genes: dapF
   Rhea 15396, 15395; KEGG R02735; MetaNetX MNXR97143

17. Diaminopimelate decarboxylase, EC 4.1.1.20
   Meso-2,6-Diaminoheptanedioate + H+ => CO2 + L-Lysine  (cytosol)
   Genes: lysA
   Rhea 15101, 15104; KEGG R00451; MetaNetX MNXR97141

18. Lysine decarboxylase, EC 4.1.1.18
   H+ + L-Lysine => 1,5-Diaminopentane + CO2  (cytosol)
   Genes: ldcC1
   Rhea 22353, 22354; KEGG R00462; MetaNetX MNXR101256

19. L-allo-Threonine Aldolase
   L-Allo-threonine => Acetaldehyde + Glycine  (cytosol)
   Genes: glyA or ltaE

Genes: gldA, asd, lysA, dapF, dapB, dapA, thrA, metL, lysC, EcSMS35_1626, thrB, ldcC1, aphA, dapE, argD, dapD, glyA, ltaE, thrC

Subsystem: Threonine and Lysine Metabolism